4-O-phospho-alpha-Kdo-(2->6)-lipid IVA (Vibrio cholerae serogroup O1 El Tor) (cpd46231) in ModelSEED biochemistry

formula C72H128N2O33P3, charge -7, mass 1642.718; SMILES CCCCCCCCCCC[C@@H](O)CC(=O)N[C@H]1[C@H](OC[C@H]2O[C@H](OP(=O)([O-])[O-])[C@H](NC(=O)C[C@H](O)CCCCCCCCCCC)[C@@H](OC(=O)C[C@H](O)CCCCCCCCC)[C@@H]2O)O[C@H](CO[C@]2(C(=O)[O-])C[C@@H](OP(=O)([O-])[O-])[C@@H](O)[C@@H]([C@H](O)CO)O2)[C@@H](OP(=O)([O-])[O-])[C@@H]1OC(=O)C[C@H](O)CCCCCCCCC; InChIKey PTRHVQHHTWHHPU-POCMSIGLSA-G

MetaCyc CPD2G6Z-6

Formed in:
- ATP + alpha-Kdo-(2->6)-lipid IVA (Vibrio cholerae serogroup O1 El Tor) <=> ADP + H+ + 4-O-phospho-alpha-Kdo-(2->6)-lipid IVA (Vibrio cholerae serogroup O1 El Tor) (rxn58744)
Consumed in:
- Myristoyl-ACPs + 4-O-phospho-alpha-Kdo-(2->6)-lipid IVA (Vibrio cholerae serogroup O1 El Tor) <=> ACP + C14:0--phospho-alpha-Kdo-(2->6)-lipid IVA (Vibrio cholerae serogroup O1 El Tor) (rxn58130)